A compound

Properties:
- Formula: C15H15Cl2N2O8. Na
- Exact mass: 444.0103
- Mol weight: 445.18

This compound is Chloramphenicol sodium succinate.
KEGG compound C13962

Comment:
- Same as: D02185

Cross-references:
- CAS: 982-57-0
- PubChem: 854204
- ChEBI: 3606
- J-GLOBAL: J74.861G
